Data on one enzyme class from the literature (BRENDA)

Vander Wauven, C.; Stalon, V. Occurence of succinyl derivatives in the catabolism of arginine in Pseudomonas cepacia (1985), J. Bacteriol., 11, 882-886.
Organisms: Burkholderia cepacia
Natural substrates and products: succinyl-CoA + L-arginine -> CoA + N2-succinyl-L-arginine (arginine succinyltransferase pathway)
Substrates and products: succinyl-CoA + L-arginine -> CoA + N2-succinyl-L-arginine
KM: 0.04 mM for succinyl-CoA; 5 mM for L-arginine
Specific activity: 0.007-0.37 µmol/min/mg (depending on growth substrate)
pH optimum: 7.6
Purification: partial

Vander Wauven, C.; Jann, A.; Haas, D.; Leisinger, T.; Stalon, V. N2-Succinylornithine in ornithine catabolism of Pseudomonas aeruginosa (1988), Arch. Microbiol., 150, 400-404.
Organisms: Pseudomonas aeruginosa
Natural substrates and products: succinyl-CoA + L-arginine -> CoA + N2-succinyl-L-arginine (catabolism of arginine); succinyl-CoA + L-ornithine -> CoA + N2-succinyl-L-ornithine (ornithine catabolic pathway)
Substrates and products: succinyl-CoA + L-arginine -> CoA + N2-succinyl-L-arginine; succinyl-CoA + L-ornithine -> CoA + N2-succinyl-L-ornithine
Purification: partial

Tricot, C.; Stalon, V.; Legrain, C. Isolation and characterization of Pseudomonas putida mutants affected in arginine, ornithine and citrulline catabolism: function of the arginine oxidase and arginine succinyltransferase pathways (1991), J. Gen. Microbiol., 137, 2911-2918.
Organisms: Pseudomonas putida, Pseudomonas putida IRC204
Natural substrates and products: succinyl-CoA + L-arginine -> CoA + N2-succinyl-L-arginine (arginine succinyltransferase pathway) [Pseudomonas putida, Pseudomonas putida IRC204]
Substrates and products: devoid of ornithine succinyltransferase activity [Pseudomonas putida, Pseudomonas putida IRC204]; succinyl-CoA + L-arginine -> CoA + N2-succinyl-L-arginine [Pseudomonas putida, Pseudomonas putida IRC204]

Tricot, C.; Vander Wauven, C.; Wattiez, R.; Falmagne, P.; Stalon, V. Purification and properties of a succinyltransferase from Pseudomonas aeruginosa specific for both arginine and ornithine (1994), Eur. J. Biochem., 224, 853-861.
Organisms: Pseudomonas aeruginosa
Natural substrates and products: succinyl-CoA + L-arginine -> CoA + N2-succinyl-L-arginine
Substrates and products: D-arginine, D-ornithine, L-lysine, L-citrulline, 2,4-aminobutyrate, 5-aminovalerate, 2-aminovalerate, agmatine or the polyamines propanediamine, putrescine, cadaverine and spermidine are not substrates; succinyl-CoA + L-homoarginine -> CoA + N2-succinyl-L-homoarginine; succinyl-CoA + L-ornithine -> CoA + N2-succinyl-L-ornithine
Activators (+): L-arginine (allosteric activator of the ornithine succinyltransferase activity); L-lysine (activator of the ornithine succinyltransferase activity)
Inhibitors (-): agmatine; D-arginine (competitive inhibition); spermidine
Ki: 0.9 mM for spermidine; 2.6 mM for D-arginine; 3.4 mM for agmatine
KM: 0.04 mM for L-ornithine; 0.5 mM for L-arginine
Subunits: tetramer (2 * 35000 + 2 * 37000, heterotetramer, SDS-PAGE)
Molecular weight: 35000 Da (2 * 35000 + 2 * 37000, heterotetramer, SDS-PAGE); 37000 Da (2 * 35000 + 2 * 37000, heterotetramer, SDS-PAGE); 140000 Da (PAGE); 150000 Da (gel filtration)
pH optimum: 8.5 (L-homoarginine as substrate); 8.7 (L-arginine as substrate); 9 (L-ornithine as substrate)
Storage: -20°C, retains full activity with both substrates for several weeks, loses 10-40% of its activity following repeated freezing and thawing; 4°C, 10 mM potassium phosphate, pH 7.5, stable for 48 h

Itoh, Y. Cloning and characterization of the aru genes encoding enzymes of the catabolic arginine succinyltransferase pathway in Pseudomonas aeruginosa (1997), J. Bacteriol., 179, 7280-7290.
Organisms: Aeromonas caviae, Klebsiella aerogenes, Salmonella enterica subsp. enterica serovar Typhimurium, Escherichia coli, Pseudomonas aeruginosa
Natural substrates and products: succinyl-CoA + L-arginine -> CoA + N2-succinyl-L-arginine (arginine succinyltransferase pathway) [Salmonella enterica subsp. enterica serovar Typhimurium, Escherichia coli, Klebsiella aerogenes, Aeromonas caviae, Pseudomonas aeruginosa]
Substrates and products: succinyl-CoA + L-arginine -> CoA + N2-succinyl-L-arginine [Salmonella enterica subsp. enterica serovar Typhimurium, Escherichia coli, Klebsiella aerogenes, Aeromonas caviae, Pseudomonas aeruginosa]

Schneider, B.L.; Kiupakis, A.K.; Reitzer, L.J. Arginine catabolism and the arginine succinyltransferase pathway in Escherichia coli (1998), J. Bacteriol., 180, 4278-4286.
Organisms: Escherichia coli, Klebsiella aerogenes
Natural substrates and products: succinyl-CoA + L-arginine -> CoA + N2-succinyl-L-arginine [Escherichia coli]; succinyl-CoA + L-arginine -> CoA + N2-succinyl-L-arginine (arginine succinyltransferase pathway) [Klebsiella aerogenes]
Substrates and products: succinyl-CoA + L-arginine -> CoA + N2-succinyl-L-arginine [Klebsiella aerogenes]

Shirai, H.; Mizuguchi, K. Prediction of the structure and function of AstA and AstB, the first two enzymes of the arginine succinyltransferase pathway of arginine catabolism (2003), FEBS Lett., 555, 505-510.
Organisms: Escherichia coli
Reaction and mechanism: succinyl-CoA + L-arginine = CoA + N2-succinyl-L-arginine (catalytic mechanism involving Glu121, His229, and Leu125, catalytic domain structure)
Natural substrates and products: succinyl-CoA + L-arginine -> CoA + N2-succinyl-L-arginine (first step in arginine succinyltransferase pathway of arginine catabolism, pathway evolution, overview)
Substrates and products: succinyl-CoA + L-arginine -> CoA + N2-succinyl-L-arginine
Cofactors: succinyl-CoA
Subunits: three-dimensional structure analysis

Elbahloul, Y.; Steinbuechel, A. Engineering the genotype of Acinetobacter sp. strain ADP1 to enhance biosynthesis of cyanophycin (2006), Appl. Environ. Microbiol., 72, 1410-1419.
Organisms: Acinetobacter sp., Acinetobacter sp. ADP1
Natural substrates and products: inactivation of the gene for arginine succinyltransferase (astA) resulted in a 7-fold increase in cyanophycin content [Acinetobacter sp., Acinetobacter sp. ADP1]

Enzyme: EC 2.3.1.109: arginine N-succinyltransferase.
Synonyms: arginine succinyl transferase, arginine succinyltransferase, AST, AstA, More
BRENDA pathways: arginine metabolism
KEGG pathways: Arginine and proline metabolism
MetaCyc pathways: L-arginine degradation II (AST pathway)
Vander Wauven 1985, Protein: NCTC 10743
Tricot 1991, Protein: IRC204 [Pseudomonas putida, Pseudomonas putida IRC204]
Itoh 1997, Protein: Kohara clone 327 [Escherichia coli]; aruG (P80358) (GenBank/EMBL/DDJB accession no.) [Pseudomonas aeruginosa]
Shirai 2003, Names used: arginine succinyltransferase; AST; AstA; enzyme belongs to the acyl-CoA N-acyltransferase superfamily